Spodoptera littoralis pheromone biosynthesis (MetaCyc pathway)

28 reactions in ModelSEED biochemistry, ordered through shared intermediates.

1. Acetyl-CoA + Myristoyl-CoA <=> CoA + 3-Oxopalmitoyl-CoA
  myristoyl-CoA:acetylCoA C-myristoyltransferase, rxn02804; EC 2.3.1.155, 2.3.1.16; dG'0 7.4 +/- 0.4 kcal/mol (eQuilibrator)
2. NAD + (S)-3-Hydroxyhexadecanoyl-CoA <=> NADH + H+ + 3-Oxopalmitoyl-CoA
  (S)-3-Hydroxyhexadecanoyl-CoA:NAD+ oxidoreductase, rxn03239; EC 1.1.1.211, 1.1.1.35; dG'0 6.4 +/- 0.3 kcal/mol (eQuilibrator)
3. (S)-3-Hydroxyhexadecanoyl-CoA <=> H2O + (2E)-Hexadecenoyl-CoA
  (S)-3-Hydroxyhexadecanoyl-CoA hydro-lyase, rxn03240; EC 4.2.1.17, 4.2.1.74; dG'0 0.6 +/- 0.4 kcal/mol (eQuilibrator)
4. NADH + O2 + H+ + Myristoyl-CoA => 2 H2O + NAD + (11E)-Tetradecenoyl-CoA
  n-tetradecanoyl-CoA, NADPH2:O2 oxidoreductase [11-(E) desaturating], rxn03631; EC 1.14.99.31
5. 2 NADPH + 2 H+ + (11E)-Tetradecenoyl-CoA <=> 2 NADP + CoA + (11E)-tetradec-11-enol
  unnamed reaction, rxn46476; dG'0 -5.3 +/- 0.6 kcal/mol (eQuilibrator)
6. Acetyl-CoA + (11E)-tetradec-11-enol <=> CoA + (11E)-tetradec-11-en-1-yl acetate
  unnamed reaction, rxn40548; dG'0 0.1 +/- 0.6 kcal/mol (eQuilibrator)
7. NADH + O2 + H+ + Myristoyl-CoA => 2 H2O + NAD + (11Z)-Tetradecenoyl-CoA
  n-tetradecanoyl-CoA, NADH:O2 oxidoreductase [11-(Z) desaturating], rxn03632; EC 1.14.99.32
8. 2 NADPH + 2 H+ + (11Z)-Tetradecenoyl-CoA <=> 2 NADP + CoA + (11Z)-tetradec-11-enol
  unnamed reaction, rxn42975; dG'0 -5.3 +/- 0.6 kcal/mol (eQuilibrator)
9. Acetyl-CoA + (11Z)-tetradec-11-enol <=> CoA + (11Z)-tetradec-11-en-1-yl acetate
  unnamed reaction, rxn45319; dG'0 0.1 +/- 0.6 kcal/mol (eQuilibrator)
10. NADPH + O2 + H+ + Myristoyl-CoA => 2 H2O + NADP + (11E)-Tetradecenoyl-CoA
  n-tetradecanoyl-CoA,NADPH:O2 oxidoreductase [11-(E) desaturating], rxn04994; EC 1.14.99.31
11. O2 + 2 H+ + (11E)-Tetradecenoyl-CoA + 2 FERROCYTOCHROME-B5 <=> 2 H2O + 2 FERRICYTOCHROME-B5 + (9Z,11E)-tetradec-9,11-dienoyl-CoA
  unnamed reaction, rxn47480
12. 2 NADPH + 2 H+ + (9Z,11E)-tetradec-9,11-dienoyl-CoA <=> 2 NADP + CoA + (9Z,11E)-tetradeca-9,11-dien-1-ol
  unnamed reaction, rxn42497; dG'0 -5.3 +/- 0.6 kcal/mol (eQuilibrator)
13. Acetyl-CoA + (9Z,11E)-tetradeca-9,11-dien-1-ol <=> CoA + (9Z,11E)-tetradeca-9,11-dien-1-yl acetate
  unnamed reaction, rxn42081; dG'0 0.1 +/- 0.6 kcal/mol (eQuilibrator)
14. NADPH + O2 + H+ + Myristoyl-CoA => 2 H2O + NADP + (11Z)-Tetradecenoyl-CoA
  n-tetradecanoyl-CoA,NADPH:O2 oxidoreductase [11-(Z) desaturating], rxn04995; EC 1.14.99.32
15. O2 + H+ + Myristoyl-CoA + NADH-P-OR-NOP <=> 2 H2O + (11E)-Tetradecenoyl-CoA + NAD-P-OR-NOP
  myristoyl-CoA 11-(E) desaturase, rxn17133; EC 1.14.99.31
16. O2 + H+ + Myristoyl-CoA + NADH-P-OR-NOP <=> 2 H2O + (11Z)-Tetradecenoyl-CoA + NAD-P-OR-NOP
  n-tetradecanoyl-CoA,NADPH:O2 oxidoreductase [11-(Z) desaturating], rxn17134; EC 1.14.99.32
17. O2 + 2 H+ + Myristoyl-CoA + 2 FERROCYTOCHROME-B5 <=> 2 H2O + (11Z)-Tetradecenoyl-CoA + 2 FERRICYTOCHROME-B5
  unnamed reaction, rxn40685; EC 1.14.19.5
18. 2 NADPH + 2 H+ + Myristoyl-CoA <=> 2 NADP + CoA + 1-tetradecanol
  unnamed reaction, rxn41284; dG'0 -5.3 +/- 0.6 kcal/mol (eQuilibrator)
19. Acetyl-CoA + 1-tetradecanol <=> CoA + tetradecan-1-yl acetate
  unnamed reaction, rxn41989; dG'0 0.1 +/- 0.6 kcal/mol (eQuilibrator)
20. O2 + 2 H+ + Palmitoyl-CoA + 2 FERROCYTOCHROME-B5 <=> 2 H2O + 2 FERRICYTOCHROME-B5 + (11Z)-hexadecenoyl-CoA
  palmitoyl-CoA Z11-desaturase, rxn42762
21. ETF-Oxidized + (11Z)-hexadecenoyl-CoA <=> ETF-Reduced + (2E,11Z)-hexadec-2,11-dienoyl-CoA
  unnamed reaction, rxn42873
22. (11Z)-(S)-3-hydroxyhexadec-11-enoyl-CoA <=> H2O + (2E,11Z)-hexadec-2,11-dienoyl-CoA
  unnamed reaction, rxn45240; dG'0 0.6 +/- 0.4 kcal/mol (eQuilibrator)
23. O2 + 2 H+ + Myristoyl-CoA + 2 FERROCYTOCHROME-B5 <=> 2 H2O + (11E)-Tetradecenoyl-CoA + 2 FERRICYTOCHROME-B5
  unnamed reaction, rxn44460; EC 1.14.19.24
24. NAD + (11Z)-(S)-3-hydroxyhexadec-11-enoyl-CoA <=> NADH + H+ + (11Z)-3-oxo-hexadecenoyl-CoA
  unnamed reaction, rxn45732; dG'0 6.4 +/- 0.3 kcal/mol (eQuilibrator)
25. Acetyl-CoA + (9Z)-tetradecenoyl-CoA <=> CoA + (11Z)-3-oxo-hexadecenoyl-CoA
  unnamed reaction, rxn47141; dG'0 7.4 +/- 0.4 kcal/mol (eQuilibrator)
26. Palmitoyl-CoA + ETF-Oxidized <=> (2E)-Hexadecenoyl-CoA + ETF-Reduced
  unnamed reaction, rxn46915
27. 2 NADPH + 2 H+ + (9Z)-tetradecenoyl-CoA <=> 2 NADP + CoA + (9Z)-tetradecenol
  unnamed reaction, rxn47197; dG'0 -5.3 +/- 0.6 kcal/mol (eQuilibrator)
28. Acetyl-CoA + (9Z)-tetradecenol <=> CoA + (9Z)-tetradecen-1-yl acetate
  unnamed reaction, rxn41258; dG'0 0.1 +/- 0.6 kcal/mol (eQuilibrator)

Classes: Hormone Biosynthesis; Metabolic Clusters